Regulator: PTPRE
Type: protein
Organism: Homo sapiens
Identifier: P23469
Protein name: Receptor-type tyrosine-protein phosphatase epsilon

Targets:
- PTPRE up-regulates the activity of SRC by dephosphorylation at Tyr530. PMID 15522235
- PTPRE down-regulates the activity of INSR by dephosphorylation at Tyr1190, Tyr1189, Tyr999, Tyr1185. PMID 15738637
- PTPRE down-regulates the activity of KCNB1 by dephosphorylation at Tyr128. PMID 10921884
- PTPRE down-regulates the activity of MAPK1 by dephosphorylation at Thr185, Tyr187. PMID 12754301